Pathway: L-serine biosynthesis
Organism: Paracidovorax citrulli (strain AAC00-1) (Acidovorax citrulli)

Class: Amino-acid biosynthesis

Sub-pathway: L-serine from 3-phospho-D-glycerate
Step 2 of 3: Phosphoserine aminotransferase, gene serC (Aave_3281), UniProt A1TSA3, EC 2.6.1.52
  O-phospho-L-serine + 2-oxoglutarate = 3-phosphooxypyruvate + L-glutamate [RHEA:14329]
  4-(phosphooxy)-L-threonine + 2-oxoglutarate = (R)-3-hydroxy-2-oxo-4-phosphooxybutanoate + L-glutamate [RHEA:16573]
  Cofactors: pyridoxal 5'-phosphate
  Location: Cytoplasm
  Evidence for the pathway: by sequence model
